Curated chemical-gene interactions, Comparative Toxicogenomics Database
Organism: Cricetinae

The compound binds to protein:
- ADRA1B (PMID 7536677)

Interactions in context:
- the compound binds to and results in decreased activity of ADRA1B protein (PMID 11191834)

Compound: Terazosin (MeSH C041226)
